Organism: Saimiri boliviensis boliviensis (Bolivian squirrel monkey)

Member: Tripartite motif-containing protein 5, gene TRIM5, UniProt Q5BN31, EC 2.3.2.27
  S-ubiquitinyl-[E2 ubiquitin-conjugating enzyme]-L-cysteine + [acceptor protein]-L-lysine = [E2 ubiquitin-conjugating enzyme]-L-cysteine + N(6)-ubiquitinyl-[acceptor protein]-L-lysine.
  Location: Cytoplasm. Nucleus
  Function: Capsid-specific restriction factor that prevents infection from non-host-adapted retroviruses. Blocks viral replication early in the life cycle, after viral entry but before reverse transcription. In addition to acting as a capsid-specific restriction factor, also acts as a pattern recognition receptor that activates innate immune signaling in response to the retroviral capsid lattice. Binding to the viral capsid triggers its E3 ubiquitin ligase activity, and in concert with the heterodimeric ubiquitin conjugating enzyme complex UBE2V1-UBE2N (also known as UBC13-UEV1A complex) generates 'Lys-63'-linked polyubiquitin chains, which in turn are catalysts in the autophosphorylation of the MAP3K7/TAK1 complex (includes TAK1, TAB2, and TAB3). Activation of the MAP3K7/TAK1 complex by autophosphorylation results in the induction and expression of NF-kappa-B and MAPK-responsive inflammatory genes, thereby leading to an innate immune response in the infected cell. Plays a role in regulating autophagy through activation of autophagy regulator BECN1 by causing its dissociation from its inhibitors BCL2 and TAB2.

Pathway: protein ubiquitination (protein modification) in Saimiri boliviensis boliviensis (Bolivian squirrel monkey).
